Wired on sugar: the role of the CNS in the regulation of glucose homeostasis
Wired on sugar: the role of the CNS in the regulation of glucose homeostasis. Bernadette E. Grayson, et al. Nat Rev Neurosci. ;14(1):24-37. PMC4231433, F1

The arcuate nucleus (ARC) of the hypothalamus contains two main sets of neurons that either express the neuropeptide pro-opiomelanocortin (POMC) or co-express agouti-related protein (AGRP) and neuropeptide Y (NPY). Both sets of neurons express leptin receptors (OBRs) and insulin receptors (IRs). Leptin acts on POMC neurons, and the effect of these actions on glucose production is partially mediated by melanocortin receptor 4 (MC4R) neurons in extra-arcuate sites (for example, the paraventricular nucleus). Insulin acts on NPY–AGRP neurons and at least partially on POMC neurons to regulate hepatic glucose production; this effect is independent of MC4Rs. Leptin and insulin actions on POMC neurons have additive effects on the regulation of hepatic glucose production, possibly because they act on different POMC populations within the ARC (not shown). In addition, insulin actions on neuronal populations of currently unknown phenotype result in the activation of ATP-sensitive potassium (KATP) channels, mammalian target of rapapmycin (mTOR) and peroxisome proliferator-activated receptor-γ (PPARγ) to regulate hepatic glucose production. Leptin acts on PPARγ to regulate food intake, but it is unknown whether this pathway also regulates glucose homeostasis. Thus, leptin and insulin signalling in the ARC use both divergent and overlapping circuits and mechanisms.

Candidate Homo sapiens genes, from OCR of the figure and alias matching: MC4R, POMC, MTOR, AIP
